A drug

Properties
* Formula: C28H35ClN2O3
* Exact mass: 482.2336
* Mol weight: 483.04

Efficacy
* Analgesic, Antipyretic

Name of this drug: Viminol 4-hydroxybenzoate
KEGG drug D08674
Also called: Dividol (TN)

Classification
* Anatomical Therapeutic Chemical (ATC) classification > N NERVOUS SYSTEM > N02 ANALGESICS > N02B OTHER ANALGESICS AND ANTIPYRETICS > N02BG Other analgesics and antipyretics > N02BG05 Viminol

Comment
* ATC code: N02BG05
* Chemical structure group: DG00829

Cross-references
* CAS: 21466-60-4
* PubChem: 96025357
* ChEBI: 177473
* LigandBox: D08674
